Organism: Pyrobaculum aerophilum (strain ATCC 51768 / DSM 7523 / JCM 9630 / CIP 104966 / NBRC 100827 / IM2)

Sub-pathway: UDP from UMP (UMPK route)
Step 1 of 1: Uridylate kinase, gene pyrH (PAE3159), UniProt Q8ZTP3, EC 2.7.4.22
  UMP + ATP = UDP + ADP [RHEA:24400]
  Regulation: Inhibited by UTP.
  Location: Cytoplasm
  Evidence for the pathway: by sequence model

Sub-pathway: CTP from UDP
Step 2 of 2: CTP synthase, gene pyrG (PAE3518), UniProt Q8ZSY7, EC 6.3.4.2
  UTP + L-glutamine + ATP + H2O = CTP + L-glutamate + ADP + phosphate + 2 H(+) [RHEA:26426]
  L-glutamine + H2O = L-glutamate + NH4(+) [RHEA:15889]
  UTP + NH4(+) + ATP = CTP + ADP + phosphate + 2 H(+) [RHEA:16597]
  Regulation: Allosterically activated by GTP, when glutamine is the substrate; GTP has no effect on the reaction when ammonia is the substrate. The allosteric effector GTP functions by stabilizing the protein conformation that binds the tetrahedral intermediate(s) formed during glutamine hydrolysis. Inhibited by the product CTP, via allosteric rather than competitive inhibition.
  Function: Catalyzes the ATP-dependent amination of UTP to CTP with either L-glutamine or ammonia as the source of nitrogen. Regulates intracellular CTP levels through interactions with the four ribonucleotide triphosphates.
  Evidence for the pathway: by sequence model

Pathway: CTP biosynthesis via de novo pathway (pyrimidine metabolism) in Pyrobaculum aerophilum (strain ATCC 51768 / DSM 7523 / JCM 9630 / CIP 104966 / NBRC 100827 / IM2).
